cobalt-dihydrosirohydrochlorin (cpd25539) in ModelSEED biochemistry

formula C42H38CoN4O16, charge -8, mass 921.0; SMILES C[C@@]1(CC(=O)[O-])C2=Cc3c(CC(=O)[O-])c(CCC(=O)[O-])c4[n]3[Co-2]35[n]6c(c(CC(=O)[O-])c(CCC(=O)[O-])c6C4)C=C4[C@@H](CCC(=O)[O-])[C@](C)(CC(=O)[O-])C(=CC(=[N+]23)[C@H]1CCC(=O)[O-])[NH+]45; InChIKey XIDWUOYCKZHTBQ-CJSSNSMFSA-G

Synonyms: cobalt-precorrin 2; cobalt-precorrin-2

MetaCyc CPD-9039; BiGG copre2

Formed in:
- Co2+ + Precorrin 2 <=> 3 H+ + cobalt-dihydrosirohydrochlorin (rxn37794)
Consumed in:
- S-Adenosyl-L-methionine + cobalt-dihydrosirohydrochlorin <=> S-Adenosyl-homocysteine + H+ + Cobalt-precorrin 3 (rxn42629)